# Wernicke-Korsakoff Syndrome
Organism: Homo sapiens
Source: DisGeNet, disease

Members (3):
- ADH1B, ALDH2, DLST